Mitochondrial thiamine pyrophosphate carrier (gene SLC25A19, UniProt Q29RM1, BMDBP01985)

Organism: Bos taurus
Type: enzyme
General function: Involved in binding
Specific function: Mitochondrial transporter mediating uptake of thiamine pyrophosphate (ThPP) into mitochondria.

Associated metabolites
Thiamine; Pyrophosphate; Thiamine pyrophosphate